Pathway figure: Patterning of the early Drosophila embryo
Paper: Signaling Mechanisms Controlling Cell Fate and Embryonic Patterning. Norbert Perrimon, et al. Cold Spring Harb Perspect Biol. 2012 Aug;4(8):a005975. PMC3405863, F1
Candidate Drosophila melanogaster genes, from OCR of the figure and alias matching: Raf, zen, dpp, rho, sna, twi

Caption: Patterning of the early Drosophila embryo. (A) Anterior–posterior patterning and segmentation of the embryo is initiated by maternally deposited gene products that regulate the expression of gap genes. Gap genes in turn control the expression of pair-rule genes, which themselves regulate segment-polarity genes. The gene hierarchy and activation/repression interactions between different transcription factors that coordinate patterning of the anterior–posterior axis of the early Drosophila embryo are shown to the right. (B) Dorsal–ventral patterning is initiated by a Dorsal nuclear gradient regulated by the Toll/NF-κB pathway. Graded nuclear localization of Dorsal subdivides the dorso–ventral axis into distinct domains expressing twist (twi) and snail (sna), rhomboid (rho) and decapendaplegic (dpp), zerknullt (zen) and tolloid (tld), which will form the prospective mesoderm, neurogenic ectoderm, and dorsal ectoderm, respectively. Dorsal activates the zygotic transcription program in the dorsoventral axis. (C) Terminal patterning is initiated in the germline by the localized expression of Torsolike in the space outside the poles of the embryo. Torsolike activates the Torso ligand (Trunk) locally and this is followed by Torso activation at the poles of the embryo, which will lead to induction of the terminal patterning genes tailless and huckebein. Torso is an RTK and its action is propagated through the MAPK pathway.
